Cyanoamino acid metabolism in Corynebacterium striatum
Subsystem of iCstr1054FB23 (BioModels MODEL2304270001), a genome-scale metabolic model of Corynebacterium striatum. It holds 3 reactions and 2 genes.

1. L-asparaginase (ASNN), EC 3.5.1.1, 3.5.1.38, 3.5.5.4
   L-Asparagine + H2O → L-Aspartate + Ammonium  (default)
   Genes: I6I11_04600
   Rhea 21016, 21017; KEGG R00485; MetaNetX MNXR96056

2. FORAMD, EC 3.5.1.49
   Formamide + H2O → Formate + Ammonium  (default)
   Rhea 21948, 21949; KEGG R00524; MetaNetX MNXR99615

3. Glycine hydroxymethyltransferase, reversible (GHMT2r), EC 2.1.2.1
   L-Serine + 5,6,7,8-Tetrahydrofolate ⇌ Glycine + H2O + 5,10-Methylenetetrahydrofolate  (default)
   Genes: I6I11_00665
   Rhea 15481, 15482; KEGG R00945; MetaNetX MNXR100142

Genes: I6I11_04600, I6I11_00665